Organisms with evidence: Oryza sativa Japonica Group, Arabidopsis thaliana
Source: MetaCyc

Reactions in order:
1. β-carotene <=> 9-cis-β-carotene (EC 5.2.1.14)
   enzyme: β-carotene isomerase [Oryza sativa], encoded by DWARF27 (Os11g0587000); located in chloroplast stroma
2. 9-cis-β-carotene + oxygen => 9-cis-10'-apo-β-carotenal + β-ionone (EC 1.13.11.68)
   enzyme: 9-cis-β-carotene 9',10'-cleavage dioxygenase [Arabidopsis thaliana], encoded by CCD7 (At2g44990); cofactors: Fe2+
3. 9-cis-10'-apo-β-carotenal + 2 oxygen => carlactone + (2E,4E,6E)-7-hydroxy-4-methylhepta-2,4,6-trienal (EC 1.13.11.69)
   enzyme: 9-cis-10'-apo-β-carotenal cleavage dioxygenase [Arabidopsis thaliana], encoded by CCD8 (At4g32810)
4. carlactone + oxygen + an oxidized unknown electron carrier => carlactone carboxylate + a reduced unknown electron carrier + H+
   no enzyme is linked to this step in the database
5. carlactone carboxylate + an oxidized unknown electron carrier + H+ => (+)-5-deoxystrigol + a reduced unknown electron carrier
   no enzyme is linked to this step in the database

Genes (3): DWARF27, CCD7, CCD8

This is the pathway 5-deoxystrigol biosynthesis

Identifier: PWY-7101
Pathway class: Plant Hormone Biosynthesis
Linked pathways: β-carotene -> beta-carotene biosynthesis
Expected taxonomic range: Viridiplantae
